prebassianin A (cpd31998) in ModelSEED biochemistry

formula C23H27NO4, charge 0, mass 380.463; SMILES CCC(C)/C=C(C)/C=C/C=C/C(=O)c1c(O)[nH]c(Cc2ccc(O)cc2)c1O; InChIKey XDWPRNDANPEYFJ-ZDNNFFFZSA-N

MetaCyc CPD-17132

Formed in:
- ATP + L-Tyrosine + CPD-17136 <=> PPi + AMP + ACP + prebassianin A (rxn44164)
Consumed in:
- prebassianin A => bassianin (rxn46446)